Caption: Proposed model for Rac1-mediated STAT3 activation. We show that constitutively active small GTPases such as Rac1 stimulate the JAK/STAT3 pathway from an “inside-out” signaling pathway involving the induction of an autocrine IL-6 activation loop. The left side of the diagram is a simple illustration of an oncogenic mutation rendering constitutively active Ras or Rac1 (Ras*/Rac1*) signaling to one of its known downstream targets, the NF-κB transcription factor. NF-κB activation leads to its translocation to the nucleus, DNA binding, and subsequent induction of NF-κB-dependent genes such as IL-6. After IL-6 binds to its receptor, the JAKs are activated and in turn tyrosine phosphorylate STAT3 (-pY). Signal transduction by the JAK/STAT pathway for STAT3 is depicted on the right side of the diagram. Phosphorylated STAT3 molecules form dimers and translocate to the nucleus to bind to promoter elements of responsive genes. Hence, gain-of-function mutations that render small GTPases constitutively active mediate STAT3 activation through the induction of an autocrine IL-6 activation loop.
Paper: Rac1 mediates STAT3 activation by autocrine IL-6. Tatjana R. Faruqi, et al. Proc Natl Acad Sci U S A. 2001 Jul 31;98(16):9014-9019. PMC55365, F6
Pathway figure: Proposed model for Rac1-mediated STAT3 activation
